Pathway figure: Protective role of ethyl pyruvate in spinal cord injury by inhibiting the high mobility group box-1/toll-like receptor4/nuclear factor-kappa B signaling pathway
Paper: Protective role of ethyl pyruvate in spinal cord injury by inhibiting the high mobility group box-1/toll-like receptor4/nuclear factor-kappa B signaling pathway. Ruihua Fan, et al. Front Mol Neurosci. 2022;15:1013033. PMC9524569, F1
Automatic matches of the figure's words to Homo sapiens gene names (unchecked): IL1B, TNF, CNTF, IL6, TGFA, EGF

Caption: Numerous factors activate astrocytes to cause neuroinflammation.
